protein tyrosine kinase 6
KEGG ortholog K08894
Symbol: PTK6, BRK
EC: 2.7.10.2

## Functional classification
* KEGG Orthology (KO) > Brite Hierarchies > Protein families: metabolism > Protein kinases
* Enzymes > 2. Transferases > 2.7  Transferring phosphorus-containing groups > 2.7.10  Protein-tyrosine kinases > 2.7.10.2  non-specific protein-tyrosine kinase
* Protein kinases > Non-receptor tyrosine kinases > SRC family

## Genes in model organisms
* Homo sapiens (human): PTK6
* Mus musculus (house mouse): Ptk6
* Rattus norvegicus (rat): Ptk6
* Danio rerio (zebrafish): ptk6a, ptk6b

## Cross-references
* GO: 0004715

## References
* Mitchell PJ et al. A novel adaptor-like protein which is a substrate for the non-receptor tyrosine kinase, BRK. Oncogene 19:4273-82 (2000) doi:10.1038/sj.onc.1203775
